Organism: Crocosphaera subtropica (strain ATCC 51142 / BH68) (Cyanothece sp. (strain ATCC 51142))

Member: 1,4-dihydroxy-2-naphthoyl-CoA hydrolase, gene cce_1832, UniProt B1WZN0, EC 3.1.2.28
  1,4-dihydroxy-2-naphthoyl-CoA + H2O = 1,4-dihydroxy-2-naphthoate + CoA + H(+) [RHEA:26309]
  Function: Catalyzes the hydrolysis of 1,4-dihydroxy-2-naphthoyl-CoA (DHNA-CoA) to 1,4-dihydroxy-2-naphthoate (DHNA), a reaction involved in phylloquinone (vitamin K1) biosynthesis.
  Evidence for the pathway: by sequence model
Member: 2-succinyl-5-enolpyruvyl-6-hydroxy-3-cyclohexene-1-carboxylate synthase, gene menD (cce_1865), UniProt B1WZR3, EC 2.2.1.9
  isochorismate + 2-oxoglutarate + H(+) = 5-enolpyruvoyl-6-hydroxy-2-succinyl-cyclohex-3-ene-1-carboxylate + CO2 [RHEA:25593]
  Cofactors: Mg(2+), Mn(2+), thiamine diphosphate
  Evidence for the pathway: by sequence model

Pathway: phylloquinone biosynthesis (cofactor biosynthesis) in Crocosphaera subtropica (strain ATCC 51142 / BH68) (Cyanothece sp. (strain ATCC 51142)).
